Curated chemical-gene interactions, Comparative Toxicogenomics Database
Organism: Rattus norvegicus

Interactions in context:
- COMT protein results in increased methylation of the compound (PMID 11160877)

Compound: 2,3-dihydroxynaphthalene (MeSH C053499)
